# Crp regulon

Organism: Shewanella sp MR-7
Source: RegPrecise 3
Regulator type: Transcription factor
Regulation mode: repressor (activator)
Size: 345 genes in 179 operons
Method: comparative genomics reconstruction; positions are relative to the first gene's start codon

Regulated operons:
Operon yniC
  Site: AAGTATGAATCAGGTCACACTC at -315 (score 3.9)
  yniC (Shewmr7_3593): 2-deoxyglucose-6-phosphate hydrolase YniC
Operon SO3421
  Site: AAACGAGATCTAAATCACATTT at -241 (score 4.9)
  SO3421 (Shewmr7_1204): b-type cytochrome, putative
Operon fadI-fadJ
  Site: AAGTTAGAATCAGATCACACTT at -135 (score 3.9)
  fadI (Shewmr7_1472): 3-ketoacyl-CoA thiolase (EC 2.3.1.16)
  fadJ (Shewmr7_1473): Enoyl-CoA hydratase (EC 4.2.1.17) / Delta(3)-cis-delta(2)-trans-enoyl-CoA isomerase (EC 5.3.3.8) / 3-hydroxyacyl-CoA dehydrogenase (EC 1.1.1.35) / 3-hydroxybutyryl-CoA epimerase (EC 5.1.2.3)
Operon SO2586-SO2585-SO2584
  Site: GTTAGTGATGGCGATCACAAAC at -178 (score 4.2)
  SO2586 (Shewmr7_2259): inactive homolog of metal-dependent proteases, putative molecular chaperone
  SO2585 (Shewmr7_2258): hypothetical protein
  SO2584 (Shewmr7_2257): Tlr1621 protein
Operon SO0439
  Site: AAGCGTGAACTTAAGCACACTC at -77 (score 3.8)
  SO0439 (Shewmr7_3587): hypothetical protein
Operon SO1247
  Site: CAATGTGAGCTAGTTAACATCA at -273 (score 4.3)
  SO1247 (Shewmr7_1131): hypothetical protein
Operon SO1328
  Site: AAAATCGATTTTGCTCACACAA at -109 (score 4)
  SO1328 (Shewmr7_2950): transcriptional regulator, LysR family
Operon SO3914-piuC
  Site: TAATGTGATATGTATTAAATTA at -134 (score 4.9)
  SO3914 (Shewmr7_0697): ferrichrome-iron receptor
  piuC (Shewmr7_0698): iron-uptake factor PiuC
Operon Shewana3_0095
  Site: AAATTTGAGCTTGATCACACTA at -80 (score 4.8)
  Shewana3_0095 (Shewmr7_0089): hypothetical protein
Operon bfd
  Site: AAATGTGCGATGAGTAACAAAA at -113 (score 4.1)
  bfd (Shewmr7_3448): bacterioferritin-associated ferredoxin
Operon SO3395
  Site: ACTTGTGATCTTTAGCGCGTAT at -260 (score 4.2)
  SO3395 (Shewmr7_1227): hypothetical protein
Operon deoA-deoB-deoD-2
  Site: AAGTGTGACCTAAATCTAGTTG at -135 (score 3.9)
  deoA (Shewmr7_1103): thymidine phosphorylase (EC 2.4.2.4)
  deoB (Shewmr7_1104): phosphopentomutase (EC 5.4.2.7)
  deoD-2 (Shewmr7_1105): purine nucleoside phosphorylase (EC 2.4.2.1)
Operon SO3588
  Site: AAGTTTGAACCTTAGCAAAATT at -292 (score 3.8)
  SO3588 (Shewmr7_3083): gpr1/fun34/yaaH family protein
Operon swp_3747
  Site: GGATGTGACTTGCCTCACAATT at -85 (score 4.4)
  swp_3747 (Shewmr7_1212): hypothetical protein
Operon SO1278
  Sites: TATTGTGAGTTAGGTCATGTCG at -249 (score 3.7); AAAAATGAACTAGATCAAAATA at -60 (score 4.1)
  SO1278 (Shewmr7_2991): methyl-accepting chemotaxis protein
Operon napD-napA-napG-napH-napB
  Site: AACTTTGATCCCGATCGACTAT at -149 (score 3.9)
  napD (Shewmr7_3317): periplasmic nitrate reductase component NapD
  napA (Shewmr7_3318): periplasmic nitrate reductase precursor (EC 1.7.99.4)
  napG (Shewmr7_3319): ferredoxin-type protein NapG (periplasmic nitrate reductase)
  napH (Shewmr7_3320): polyferredoxin NapH (periplasmic nitrate reductase)
  napB (Shewmr7_3321): nitrate reductase cytochrome c550-type subunit
Operon SO1389
  Site: AAATGTTATCTTTATCACTCAA at -150 (score 4.5)
  SO1389 (Shewmr7_2889): ROK family protein, in a cluster with chitinase
Operon SO1388
  Site: TTGAGTGATAAAGATAACATTT at -233 (score 4.5)
  SO1388 (Shewmr7_2890): Xaa-Pro aminopeptidase (EC 3.4.11.9)
Operon yceI-SO2891
  Site: TTAGGTGATCTTTGTCACAAAT at -103 (score 4.8)
  yceI (Shewmr7_1636): hypothetical protein
  SO2891 (Shewmr7_1637): type IIA topoisomerase, B subunit
Operon petA-petB-petC-sspA-sspB
  Sites: CACTATGATCTGCTTCTAATTT at -132 (score 3.7); TAATGAGCCCCGCTTCAAACTT at -103 (score 3.7)
  petA (Shewmr7_3428): ubiquinol-cytochrome C reductase iron-sulfur subunit (EC 1.10.2.2)
  petB (Shewmr7_3427): ubiquinol--cytochrome c reductase, cytochrome B subunit (EC 1.10.2.2)
  petC (Shewmr7_3426): ubiquinol cytochrome C oxidoreductase, cytochrome C1 subunit
  sspA (Shewmr7_3425): stringent starvation protein A
  sspB (Shewmr7_3424): stringent starvation protein B
Operon Shewmr7_2723
  Site: TTCCTTGATTTAGATCACACTC at -136 (score 4.1)
  Shewmr7_2723: hypothetical protein
Operon icd
  Site: AAATGTGATCTACGCCTAAATG at -208 (score 3.9)
  icd (Shewmr7_1681): isocitrate dehydrogenase [NADP] (EC 1.1.1.42); monomeric isocitrate dehydrogenase [NADP] (EC 1.1.1.42)
Operon SO0141
  Site: TTTCGTGAGCTAGATTAGATAT at -161 (score 4.1)
  SO0141 (Shewmr7_0128): sensory box/GGDEF family protein
Operon SO1689
  Site: AAGTGTGATATTTGCCACAAAA at -96 (score 4.6)
  SO1689 (Shewmr7_2654): lead, cadmium, zinc and mercury transporting ATPase (EC 3.6.3.3) (EC 3.6.3.5); copper-translocating P-type ATPase (EC 3.6.3.4)
Operon ycbW
  Sites: TATTTTGATATTGAATAAAATA at -63 (score 3.8); TGATGTGCGAGTGTTCAAATAG at -34 (score 3.7); TTATGTTATTATTGCCACAAAA at -2 (score 4)
  ycbW (Shewmr7_1757): probable membrane protein YcbW
Operon SO2797
  Site: TTATGCGAGCGAAATCACATTT at -88 (score 4.8)
  SO2797 (Shewmr7_2487): glutaredoxin
Operon cadC-SO0941
  Site: CAATGTGTGCCTGCGCACATTA at -246 (score 3.8)
  cadC (Shewmr7_3240): transcriptional regulator-related protein
  SO0941 (Shewmr7_3239): hypothetical protein
Operon SO3553-purE-purK-SO3556
  Site: TTTTGTAACTATGATCACACAA at -70 (score 4.5)
  SO3553 (Shewmr7_3056): putative sulfate permease
  purE (Shewmr7_3057): phosphoribosylaminoimidazole carboxylase catalytic subunit (EC 4.1.1.21)
  purK (Shewmr7_3058): phosphoribosylaminoimidazole carboxylase ATPase subunit (EC 4.1.1.21)
  SO3556 (Shewmr7_3059): cyclic nucleotide phosphodiesterase, putative
Operon tsx
  Site: AGTCGCGACTTTGTTCACAATT at -144 (score 4.2)
  tsx (Shewmr7_1101): nucleoside-specific channel-forming protein, Tsx
Operon Sputcn32_3857-Sputcn32_3858-Sputcn32_3859-Sputcn32_3860-Sputcn32_3861-Sputcn32_3862
  Site: TTTTCTGACACCGCTCACATTA at -316 (score 4.5)
  Sputcn32_3857 (Shewmr7_3913): hypothetical protein
  Sputcn32_3858 (Shewmr7_3914): cytochrome O ubiquinol oxidase subunit II (EC 1.10.3.-)
  Sputcn32_3859 (Shewmr7_3915): cytochrome O ubiquinol oxidase subunit I (EC 1.10.3.-)
  Sputcn32_3860 (Shewmr7_3916): cytochrome O ubiquinol oxidase subunit III (EC 1.10.3.-)
  Sputcn32_3861 (Shewmr7_3917): cytochrome O ubiquinol oxidase subunit IV (EC 1.10.3.-)
  Sputcn32_3862 (Shewmr7_3918): heme O synthase, protoheme IX farnesyltransferase (EC 2.5.1.-) COX10-CtaB
Operon Shewmr7_3786-SO4505-SO4506-SO4507-SO4508-SO4509-fdhB-1-SO4511
  Sites: ATGCGTGATCCGTCGCAATTAT at -225 (score 3.8); TTTGATGATCCACCTCAAACAA at -131 (score 3.9)
  Shewmr7_3786: hypothetical protein
  SO4505 (Shewmr7_3787): hypothetical protein probably related to Formate dehydrogenase function
  SO4506 (Shewmr7_3788): iron-sulfur cluster-binding protein
  SO4507 (Shewmr7_3789): putative formate dehydrogenase-specific chaperone
  SO4508 (Shewmr7_3790): formate dehydrogenase subunit or accessory protein
  SO4509 (Shewmr7_3791): formate dehydrogenase-O, major subunit (EC 1.2.1.2)
  fdhB-1 (Shewmr7_3792): formate dehydrogenase-O, iron-sulfur subunit (EC 1.2.1.2); putative formate dehydrogenase iron-sulfur subunit (EC 1.2.1.2)
  SO4511 (Shewmr7_3793): formate dehydrogenase -O, gamma subunit (EC 1.2.1.2)
Operon Shewmr7_2463
  Site: AATTGTGCCGGATATCACTTTC at -125 (score 4.1)
  Shewmr7_2463: hypothetical protein
Operon pckA
  Site: CTCAATGATCCAGCTCACACTT at -149 (score 3.8)
  pckA (Shewmr7_0147): phosphoenolpyruvate carboxykinase [ATP] (EC 4.1.1.49)
Operon sfcA
  Site: TTACGTGACTTACAGCACGTCT at -66 (score 3.9)
  sfcA (Shewmr7_0778): NAD-dependent malic enzyme (EC 1.1.1.38)
Operon SO3987
  Site: TCTTGTGACCTAGTTCACGCCT at -83 (score 4.1)
  SO3987 (Shewmr7_3370): hypothetical protein
Operon SO4118-mshH-mshI
  Site: TATTGTAATTTAATCAACATTT at -312 (score 4.2)
  SO4118 (Shewmr7_0460): NADP-dependent malic enzyme (EC 1.1.1.40)
  mshH (Shewmr7_0461): MSHA biogenesis protein MshH, GGDEF:EAL domain protein
  mshI (Shewmr7_0462): MSHA biogenesis protein MshI
Operon yhgI
  Site: AAGCGTGATGGATTTTGCAAAA at -128 (score 4.1)
  yhgI (Shewmr7_3880): NfuA Fe-S protein maturation
Operon SO3776
  Site: TAACGTGTTCTACAACAAACTA at -30 (score 3.8)
  SO3776 (Shewmr7_0844): hypothetical protein
Operon rplY
  Sites: AAGTGTGATCAAGATCGCGTGT at -255 (score 4.1); TTTTTTGATTCAGATCAAAGAC at -234 (score 4.3)
  rplY (Shewmr7_2143): LSU ribosomal protein L25p
Operon fkpA
  Site: TAGAGTGAGATTAATCACAGTT at -120 (score 4.4)
  fkpA (Shewmr7_0940): FKBP-type peptidyl-prolyl cis-trans isomerase FkpA precursor (EC 5.2.1.8)
Operon SO3774
  Site: TATAGTGTTGTCCGTCACATTT at -131 (score 4.4)
  SO3774 (Shewmr7_0850): proline dehydrogenase (EC 1.5.99.8) (Proline oxidase) / delta-1-pyrroline-5-carboxylate dehydrogenase (EC 1.5.1.12)
Operon SO3797
  Site: TTTTGTTATACTCGTCACCTTT at -53 (score 4.5)
  SO3797 (Shewmr7_0828): probable collagenase (EC 3.4.24.3)
Operon serA-SO0861
  Site: TTATGCGATATTGTTCTAATTC at -143 (score 3.9)
  serA (Shewmr7_3304): D-3-phosphoglycerate dehydrogenase (EC 1.1.1.95)
  SO0861 (Shewmr7_3305): folate-dependent protein for Fe/S cluster synthesis/repair in oxidative stress
Operon SO3553
  Site: TTTTGTAACTATGATCACACAA at -70 (score 4.5)
  SO3553 (Shewmr7_3056): putative sulfate permease
Operon miaE
  Site: CGGTGTGATCAGGATCTCAGTT at -150 (score 4.1)
  miaE (Shewmr7_2569): tRNA-(ms[2]io[6]A)-hydroxylase (EC 1.-.-.-)
Operon Sputcn32_1245
  Site: AGATGTGATCTAGATCGGCTTA at -255 (score 4.3)
  Sputcn32_1245 (Shewmr7_2839): transcriptional regulator, MarR family
Operon nrfA
  Sites: AAGTGTGAACAACAACACTATT at -131 (score 3.9); CATTTTGATCTAGCGCAAACTT at -108 (score 4.1)
  nrfA (Shewmr7_3363): cytochrome c552 precursor (EC 1.7.2.2)
Operon SO0319-SO0320-SO0321
  Sites: TTTTGTGAAACGTTTCACTATT at -66 (score 4.6); TAGCGTGTTTTTCATCGAATTT at -25 (score 3.8)
  SO0319 (Shewmr7_0290): conserved domain protein
  SO0320 (Shewmr7_0291): conserved domain protein
  SO0321 (Shewmr7_0292): hypothetical protein
Operon SO0318
  Site: ATGTGTGAATAGGGTCAAATAT at -267 (score 4.4)
  SO0318 (Shewmr7_0289): hypothetical protein
Operon Shewmr7_3149-SO3681-Shewana3_3248
  Site: TGACGTGATTTGTGGCGTATAA at -166 (score 3.7)
  Shewmr7_3149: hypothetical protein
  SO3681 (Shewmr7_3148): universal stress protein family
  Shewana3_3248 (Shewmr7_3147): UspA domain-containing protein
Operon SO2111
  Sites: GTCTTTGATCTGAATCAAAAAA at -100 (score 3.9); ACACGCGATCTTGATCACACTT at -79 (score 4.3)
  SO2111 (Shewmr7_2144): hypothetical protein
Operon gloA
  Sites: TTTTGTGAGCAAGAGCTAAATA at -205 (score 4); CAAAGTGATACAGCTCACATTA at -153 (score 4.8)
  gloA (Shewmr7_1867): lactoylglutathione lyase (EC 4.4.1.5)
Operon Sputcn32_1245
  Site: AGATGTGATCTAGATCGGCTTA at -255 (score 4.3)
  Sputcn32_1245 (Shewmr7_2839): transcriptional regulator, MarR family
Operon Shewmr7_2075
  Sites: AAGTGTGACGTGTGTCACATTT at -319 (score 5.2); AAATGTTATTTTATTAACAGTA at -275 (score 4.3)
  Shewmr7_2075: TonB-dependent receptor
Operon moaA-moaC-moaD-moaE-modA-modB-modC
  Site: TTGGGTGAGCGCTGTCACAGTT at -187 (score 3.9)
  moaA (Shewmr7_3748): molybdenum cofactor biosynthesis protein MoaA
  moaC (Shewmr7_3747): molybdenum cofactor biosynthesis protein MoaC
  moaD (Shewmr7_3746): molybdenum cofactor biosynthesis protein MoaD
  moaE (Shewmr7_3745): molybdenum cofactor biosynthesis protein MoaE
  modA (Shewmr7_3744): molybdenum ABC transporter, substrate-binding protein (TC 3.A.1.8.1)
  modB (Shewmr7_3743): molybdenum transport system permease protein ModB (TC 3.A.1.8.1)
  modC (Shewmr7_3742): molybdenum transport ATP-binding protein ModC (TC 3.A.1.8.1)
Operon SO1064-slyX-def-2-SO1061-spaP-Shewmr7_0934-Shewmr4_2117-SO1059
  Site: AACTGTGATTAATCTCACTCTA at -56 (score 4.3)
  SO1064 (Shewmr7_0939): FOG: WD40 repeat
  slyX (Shewmr7_0938): protein SlyX
  def-2 (Shewmr7_0937): peptide deformylase (EC 3.5.1.88)
  SO1061 (Shewmr7_0936): TPR domain protein
  spaP (Shewmr7_0935): Putative lipoprotein
  Shewmr7_0934: hypothetical protein
  Shewmr4_2117 (Shewmr7_0933): transposase
  SO1059 (Shewmr7_0932): membrane alanine aminopeptidase N (EC 3.4.11.2)
Operon ygbA
  Site: TTTTGTGCGCATCTTCATAAAT at -97 (score 4.1)
  ygbA (Shewmr7_0295): nitrosative stress induced protein
Operon SO3120
  Site: AAACGCGATCTTTATCACTATT at -186 (score 4.3)
  SO3120 (Shewmr7_1440): oxidoreductase, Gfo/Idh/MocA family
Operon SO4138
  Site: CATTGTGAAGCGTATCATGTAA at -96 (score 4.2)
  SO4138 (Shewmr7_0444): hypothetical protein
Operon scyA
  Sites: CAATTTGATGTGGTTCCAATAA at -234 (score 4); CGCTGAGATTCTAATCACAAAA at -125 (score 3.7)
  scyA (Shewmr7_0227): cytochrome c-type protein
Operon argR
  Site: ATGTGTGACATGGATCTAATTT at -266 (score 4.5)
  argR (Shewmr7_0613): arginine pathway regulatory protein ArgR, repressor of arg regulon
Operon SO2806
  Site: TCTTGTGAATTGAGTCACAGAG at -95 (score 4)
  SO2806 (Shewmr7_2496): hypothetical protein
Operon SO2858-SO2857-SO2856-SO2855
  Site: CCGTGTGAGGTATTTCGCAAAT at -105 (score 3.9)
  SO2858 (Shewmr7_1580): hypothetical protein
  SO2857 (Shewmr7_1581): sodium solute symporter family protein
  SO2856 (Shewmr7_1582): predicted signal-transduction protein containing cAMP-binding and CBS domains
  SO2855 (Shewmr7_1583): DNA polymerase III epsilon subunit (EC 2.7.7.7)
Operon hemG-SO3719
  Site: TTTTGTGAGCAAGCTAGAATTA at -318 (score 4.1)
  hemG (Shewmr7_0906): protoporphyrinogen IX oxidase, oxygen-independent, HemG (EC 1.3.-.-)
  SO3719 (Shewmr7_0907): hypothetical protein
Operon udp
  Site: TTCTGTGATCAAGTTAACCTTC at -92 (score 4.1)
  udp (Shewmr7_0447): Uridine phosphorylase (EC 2.4.2.3)
Operon acnB
  Site: GAGTGTGACCTGATTCATACTT at -66 (score 4.1)
  acnB (Shewmr7_3592): aconitate hydratase 2 (EC 4.2.1.3) @ 2-methylisocitrate dehydratase (EC 4.2.1.99)
Operon Sputcn32_0539-SO4139
  Site: TTACATGATACGCTTCACAATG at -94 (score 4.3)
  Sputcn32_0539 (Shewmr7_0443): mechanosensitive ion channel
  SO4139 (Shewmr7_0442): tetratricopeptide repeat family protein
Operon narQ-narP
  Sites: AAGTTTGCGCTAGATCAAAATG at -139 (score 3.7); AATAGTGTTGTTGTTCACACTT at -116 (score 4.5)
  narQ (Shewmr7_3364): Nitrate/nitrite sensor protein (EC 2.7.3.-)
  narP (Shewmr7_3365): Nitrate/nitrite response regulator protein
Operon ilvC
  Site: TATAGTGATTTCAATCACAACC at -86 (score 4.3)
  ilvC (Shewmr7_3665): Ketol-acid reductoisomerase (EC 1.1.1.86)
Operon SO0544-SO0544.1
  Site: TTTTGTGATTAAGCGCATAACT at -145 (score 4.1)
  SO0544 (Shewmr7_3487): sensory box histidine kinase
  SO0544.1 (Shewmr7_3486): response regulator receiver protein
Operon SO0543
  Site: AGTTATGCGCTTAATCACAAAA at -191 (score 4)
  SO0543 (Shewmr7_3488): hypothetical protein
Operon SO1539
  Site: AATAGTGAGCAATATCACGATT at -127 (score 4.5)
  SO1539 (Shewmr7_2790): Probable acylaminoacyl-peptidase (EC 3.4.19.1)
Operon cytcB
  Site: AAATATTACCCCGATCACATTA at -95 (score 4.4)
  cytcB (Shewmr7_3999): diheme cytochrome c4
Operon feoA-feoB
  Sites: AAGTGTGATCTTGTTCTCACTT at -276 (score 5); CATTGAGATTTTTGTCACATAA at -153 (score 4.4)
  feoA (Shewmr7_2573): Ferrous iron transport protein A
  feoB (Shewmr7_2572): Ferrous iron transport protein B
Operon sel1
  Site: TTTAGTGATATTAGTCAACTAA at -270 (score 4.2)
  sel1 (Shewmr7_3411): Sel1 domain protein repeat-containing protein precursor
Operon cdd
  Site: AAACGCGAACTAACTCGCATTT at -82 (score 4.1)
  cdd (Shewmr7_2481): cytidine deaminase (EC 3.5.4.5)
Operon prlC
  Site: AATTGTGAACTGAGTCGCTTTT at -136 (score 4.3)
  prlC (Shewmr7_3935): Oligopeptidase A (EC 3.4.24.70)
Operon icd
  Site: AATCGTGATATTGCTCACTATT at -149 (score 4.7)
  icd (Shewmr7_2791): Isocitrate dehydrogenase [NAD] (EC 1.1.1.41)
Operon cyaA
  Sites: AAGTGTGACGAACTTCTCATTT at -92 (score 4.7); AAGTGTTAACATGAGCACACTT at -52 (score 3.9)
  cyaA (Shewmr7_3637): Adenylate cyclase (EC 4.6.1.1)
Operon Swoo_2741
  Site: AAATGTGATATTGGTCTTAAAT at -167 (score 4.6)
  Swoo_2741 (Shewmr7_2448): Alkyl hydroperoxide reductase subunit C-like protein
Operon cobA-cysD-cysN-Shew_1424-cysC
  Site: TTATGTGAGCTGATGCAAGTTT at -248 (score 4.2)
  cobA (Shewmr7_0899): uroporphyrinogen-III methyltransferase (EC 2.1.1.107)
  cysD (Shewmr7_0900): sulfate adenylyltransferase subunit 2 (EC 2.7.7.4)
  cysN (Shewmr7_0901): sulfate adenylyltransferase subunit 1 (EC 2.7.7.4)
  Shew_1424 (Shewmr7_0902): sulfate permease, Trk-type
  cysC (Shewmr7_0903): adenylylsulfate kinase (EC 2.7.1.25)
Operon lipB-lipA
  Site: AAATGTGATCTGTCTTACATTT at -74 (score 5.2)
  lipB (Shewmr7_1050): Octanoate-[acyl-carrier-protein]-protein-N-octanoyltransferase
  lipA (Shewmr7_1049): Lipoate synthase
Operon engB
  Site: TAATGTGATCGGGGTAATATTT at -96 (score 4.7)
  engB (Shewmr7_3998): GTP-binding protein EngB
Operon cytcB
  Site: AAATATTACCCCGATCACATTA at -95 (score 4.4)
  cytcB (Shewmr7_3999): Cytochrome c4
Operon Shewmr7_3936
  Site: AAAAGCGACTCAGTTCACAATT at -95 (score 4.4)
  Shewmr7_3936: hypothetical protein
Operon lpdA
  Site: TATTGTGATCAGTATCAAACAC at -113 (score 4.7)
  lpdA (Shewmr7_3597): Dihydrolipoamide dehydrogenase (EC 1.8.1.4)
Operon SO4743-deoR-glmS
  Site: AAACTTGATCTAAGTCACGCTA at -116 (score 4.3)
  SO4743 (Shewmr7_4014): ferrichrome-iron receptor
  deoR (Shewmr7_4013): transcriptional regulator of glmS gene, DeoR family
  glmS (Shewmr7_4012): glucosamine--fructose-6-phosphate aminotransferase [isomerizing] (EC 2.6.1.16)
Operon SO2757
  Site: ATTTAAGACCAATATCACATTT at -225 (score 4.2)
  SO2757 (Shewmr7_2449): Histidine permease YuiF
Operon hemC-hemD-hemX-hemY
  Sites: AAGTGTGCTCATGTTAACACTT at -172 (score 4.2); AAATGAGAAGTTCGTCACACTT at -132 (score 4.3)
  hemC (Shewmr7_3638): Porphobilinogen deaminase (EC 2.5.1.61)
  hemD (Shewmr7_3639): Uroporphyrinogen-III synthase (EC 4.2.1.75)
  hemX (Shewmr7_3640): Homolog of E. coli HemX protein
  hemY (Shewmr7_3641): HemY domain-containing protein
Operon fumB
  Site: AAATGTGATGTAGCCCAAAAAG at -104 (score 4.6)
  fumB (Shewmr7_2200): Fumarate hydratase class I, aerobic (EC 4.2.1.2)
Operon Sbal_2136
  Site: ATTTGTTACATTTATCACATAA at -84 (score 4.9)
  Sbal_2136 (Shewmr7_0988): putative OMR family iron-siderophore receptor precursor
Operon hmgA
  Sites: TTTTTAGATAGAGATAACAGAT at -144 (score 3.9); AATTGATAAGAAGATCACACTA at -88 (score 3.9)
  hmgA (Shewmr7_2363): Homogentisate 1,2-dioxygenase (EC 1.13.11.5)
Operon Sbal_4271
  Site: AAATGTGACGCGGATCACTTAT at -53 (score 5)
  Sbal_4271 (Shewmr7_0079): membrane protein, HPP family
Operon fdrC-frdA-frdB
  Site: ATTTGTGAGCGATATTAATTTT at -76 (score 3.9)
  fdrC (Shewmr7_3622): fumarate reductase cytochrome b subunit
  frdA (Shewmr7_3621): succinate dehydrogenase flavoprotein subunit (EC 1.3.99.1)
  frdB (Shewmr7_3620): succinate dehydrogenase iron-sulfur protein (EC 1.3.99.1)
Operon Shewana3_0734
  Site: TCCAATGATCCAGATCACATTT at -130 (score 4)
  Shewana3_0734 (Shewmr7_0762): outer membrane porin, putative
Operon phhA-phhB
  Site: AACTGTGAGGGAGTTAACAAAA at -75 (score 4.5)
  phhA (Shewmr7_2674): Phenylalanine-4-hydroxylase (EC 1.14.16.1)
  phhB (Shewmr7_2673): Pterin-4-alpha-carbinolamine dehydratase (EC 4.2.1.96)
Operon SO0584
  Site: TTTTGTTACTCATCGCACATTT at -156 (score 4.4)
  SO0584 (Shewmr7_3447): methyl-accepting chemotaxis protein
Operon Sbal_0179-menD-SO4574-menC-SO4576
  Sites: AGTTAAGATACAGAGCACATTA at -287 (score 3.8); ACTTGAGACTAGTTTCACATTA at -92 (score 4)
  Sbal_0179 (Shewmr7_3839): transcriptional regulator, LysR family
  menD (Shewmr7_3840): 2-succinyl-5-enolpyruvyl-6-hydroxy-3-cyclohexene-1-carboxylic-acid synthase (EC 2.2.1.9)
  SO4574 (Shewmr7_3841): 2-succinyl-6-hydroxy-2,4-cyclohexadiene-1-carboxylate synthase (EC 4.2.99.20)
  menC (Shewmr7_3842): O-succinylbenzoate-CoA synthase (EC 4.2.1.-)
  SO4576 (Shewmr7_3843): O-succinylbenzoic acid--CoA ligase (EC 6.2.1.26)
Operon phk
  Site: AATTTGGATGTAGAACACATTT at -95 (score 4.3)
  phk (Shewmr7_3047): Xylulose-5-phosphate phosphoketolase (EC 4.1.2.9)
Operon ppc-yceB
  Sites: AATATTGCGTTAGCTCGCATTT at -228 (score 3.7); TATCGTGATTAGTTGCATATAA at -184 (score 4.3)
  ppc (Shewmr7_0235): phosphoenolpyruvate carboxylase (EC 4.1.1.31)
  yceB (Shewmr7_0234): uncharacterized lipoprotein YceB precursor
Operon fadD1
  Site: TTATGTGATGATGATCAAAATT at -155 (score 5.1)
  fadD1 (Shewmr7_2254): Long-chain-fatty-acid--CoA ligase (EC 6.2.1.3)
Operon resA-SO2101-Shewmr7_2152-apbE-SO2104-SO2105
  Sites: ATTCTTGATGCATATCAAGAAT at -251 (score 4.2); TAACATGATGCAGATCTAATTT at -191 (score 4.2)
  resA (Shewmr7_2154): C-type cytochrome biogenesis protein ResA (thioredoxin)
  SO2101 (Shewmr7_2153): lipoprotein, putative
  Shewmr7_2152: hypothetical protein
  apbE (Shewmr7_2151): thiamin biosynthesis lipoprotein ApbE
  SO2104 (Shewmr7_2150): DNA-binding response regulator for Quinone-reactive Ni/Fe-hydrogenase
  SO2105 (Shewmr7_2149): Signal transduction histidine kinase for Quinone-reactive Ni/Fe-hydrogenase ## FIG-predicted
Operon nqrA-2-nqrB-2-nqrC-2-nqrD-1-nqrE-2-nqrF-2
  Site: CAGCGTGATTGCGATCGCATTT at -129 (score 4.3)
  nqrA-2 (Shewmr7_0974): Na(+)-translocating NADH-quinone reductase subunit A (EC 1.6.5.-)
  nqrB-2 (Shewmr7_0975): Na(+)-translocating NADH-quinone reductase subunit B (EC 1.6.5.-)
  nqrC-2 (Shewmr7_0976): Na(+)-translocating NADH-quinone reductase subunit C (EC 1.6.5.-)
  nqrD-1 (Shewmr7_0977): Na(+)-translocating NADH-quinone reductase subunit D (EC 1.6.5.-)
  nqrE-2 (Shewmr7_0978): Na(+)-translocating NADH-quinone reductase subunit E (EC 1.6.5.-)
  nqrF-2 (Shewmr7_0979): Na(+)-translocating NADH-quinone reductase subunit F (EC 1.6.5.-)
Operon SO0572
  Site: TATTTTGACGCATGTCAAAATT at -102 (score 4.5)
  SO0572 (Shewmr7_3457): enoyl-CoA hydratase (EC 4.2.1.17)
Operon SO4520
  Site: AAACATGATCTGCTTAACAAAA at -172 (score 4.4)
  SO4520 (Shewmr7_3801): Oxygen-independent coproporphyrinogen III oxidase, putative
Operon SO3699.1
  Site: AAATGTTACGCCTATCCCATAT at -166 (score 4.3)
  SO3699.1 (Shewmr7_3165): hypothetical protein
Operon SO4131
  Sites: TTATGTGATTTTCACAACAACA at -199 (score 4.1); AATTGTAAATTTTTGCATATAT at -157 (score 3.8)
  SO4131 (Shewmr7_0448): nucleoside-binding outer membrane protein
Operon nhaD
  Site: CAATGTGATTGATATCAATAAA at -239 (score 4.3)
  nhaD (Shewmr7_3245): Na+/H+ antiporter NhaD type
Operon hutC-hutU-hutH
  Site: TTATGTGAGCTAGCTTGTATTT at -142 (score 4.1)
  hutC (Shewmr7_0093): histidine utilization repressor
  hutU (Shewmr7_0094): urocanate hydratase (EC 4.2.1.49)
  hutH (Shewmr7_0095): histidine ammonia-lyase (EC 4.3.1.3)
Operon crp
  Site: TTAGTTGACTAATATCACTAAA at -174 (score 3.5)
  crp (Shewmr7_3412): Cyclic AMP receptor protein Crp
Operon cydD-cydC-cyaB
  Sites: TTTATTGATCTTTATCTCATTT at -187 (score 4.4); TTTTGTGAATAGGCTAACAAAA at -167 (score 4.5)
  cydD (Shewmr7_0840): Transport ATP-binding protein CydD
  cydC (Shewmr7_0841): Transport ATP-binding protein CydC
  cyaB (Shewmr7_0842): adenylate cyclase CyaB, putative
Operon mviN-ribF-ileS-lspA-fkbP-2-lytB-pilV-pilW-pilX-pilY1-pilE
  Site: TTTTTTGAGATGAATCACCTAA at -49 (score 4.5)
  mviN (Shewmr7_3041): proposed peptidoglycan lipid II flippase MurJ
  ribF (Shewmr7_3040): riboflavin kinase (EC 2.7.1.26) / FMN adenylyltransferase (EC 2.7.7.2)
  ileS (Shewmr7_3039): isoleucyl-tRNA synthetase (EC 6.1.1.5)
  lspA (Shewmr7_3038): lipoprotein signal peptidase (EC 3.4.23.36)
  fkbP-2 (Shewmr7_3037): FKBP-type peptidyl-prolyl cis-trans isomerase slpA (EC 5.2.1.8)
  lytB (Shewmr7_3036): 4-hydroxy-3-methylbut-2-enyl diphosphate reductase (EC 1.17.1.2)
  pilV (Shewmr7_3035): type IV fimbrial biogenesis protein PilV
  pilW (Shewmr7_3034): type IV fimbrial biogenesis protein PilW
  pilX (Shewmr7_3033): type IV fimbrial biogenesis protein PilX
  pilY1 (Shewmr7_3032): type IV fimbrial biogenesis protein PilY1
  pilE (Shewmr7_3031): type IV pilus biogenesis protein PilE
Operon cadC-Shewmr7_3243
  Site: TTTATTGATGCATTTCACAGAT at -118 (score 4.5)
  cadC (Shewmr7_3244): transcriptional regulator-related protein
  Shewmr7_3243: hypothetical protein
Operon hyaA-hyaB-hydC-hyaD-hyaE-hyaF
  Sites: AAATTAGATCTGCATCATGTTA at -166 (score 3.9); ATTCTTGATATGCATCAAGAAT at -106 (score 4.2)
  hyaA (Shewmr7_2155): Quinone-reactive Ni/Fe-hydrogenase small chain precursor (EC 1.12.5.1)
  hyaB (Shewmr7_2156): Quinone-reactive Ni/Fe-hydrogenase large chain (EC 1.12.5.1)
  hydC (Shewmr7_2157): Ni,Fe-hydrogenase I cytochrome b subunit
  hyaD (Shewmr7_2158): Hydrogenase maturation protease (EC 3.4.24.-)
  hyaE (Shewmr7_2159): NiFe hydrogenase assembly chaperone, HyaE
  hyaF (Shewmr7_2160): NiFe hydrogenase assembly protein, HypF
Operon Shewmr7_3838-nrfB-nrfC-nrfD-2
  Site: AAATGTGATCTGTGTCAAAAAA at -99 (score 5.2)
  Shewmr7_3838: hypothetical protein
  nrfB (Shewmr7_3837): Cytochrome c-type protein NrfB precursor
  nrfC (Shewmr7_3836): 4Fe-4S ferredoxin iron-sulfur binding domain-containing protein
  nrfD-2 (Shewmr7_3835): nitrite reductase, quinol dehydrogenase component, NrfD
Operon SO4503-SO4502
  Sites: TTGTTTGAGGTGGATCATCAAA at -187 (score 4); AATTGCGACGGATCACGCATTT at -91 (score 4)
  SO4503 (Shewmr7_3785): formate dehydrogenase chain D (EC 1.2.1.2)
  SO4502 (Shewmr7_3784): conserved domain protein
Operon Shewmr7_2329
  Site: TTTTGTGATCTTAATCACTGTA at -65 (score 4.9)
  Shewmr7_2329: hypothetical protein
Operon Shewmr4_2871-SO1326
  Site: AATAGTGATTTTTATTGCAAAT at -55 (score 4.3)
  Shewmr4_2871 (Shewmr7_2953): hypothetical protein
  SO1326 (Shewmr7_2952): COG1242: Predicted Fe-S oxidoreductase
Operon hmgR
  Sites: TAGTGTGATCTTCTTATCAATT at -148 (score 4.6); ATCTGTTATCTCTATCTAAAAA at -92 (score 3.9)
  hmgR (Shewmr7_2362): Tyrosine degradation transcriptional regulator, LysR family
Operon putP
  Site: TAATGGGTTCTTGCTCAAACAT at -73 (score 3.8)
  putP (Shewmr7_1463): proline/sodium symporter PutP (TC 2.A.21.2.1) @ propionate/sodium symporter
Operon fadB-fadA
  Site: CTTTGTGCAGTGTATCACAAAG at -210 (score 4.1)
  fadB (Shewmr7_0016): enoyl-CoA hydratase (EC 4.2.1.17) / delta(3)-cis-delta(2)-trans-enoyl-CoA isomerase (EC 5.3.3.8) / 3-hydroxyacyl-CoA dehydrogenase (EC 1.1.1.35) / 3-hydroxybutyryl-CoA epimerase (EC 5.1.2.3)
  fadA (Shewmr7_0015): 3-ketoacyl-CoA thiolase (EC 2.3.1.16) @ acetyl-CoA acetyltransferase (EC 2.3.1.9)
Operon frdC1-fdrC2-frdA-frdB
  Sites: TTTTGTGATCCTCTTCTAAGAG at -144 (score 4.2); ATTTGTGAGCGATATTAATTTT at -76 (score 3.9)
  frdC1 (Shewmr7_3623): Fumarate reductase cytochrome b subunit
  fdrC2 (Shewmr7_3622): Fumarate reductase cytochrome b subunit
  frdA (Shewmr7_3621): Succinate dehydrogenase flavoprotein subunit (EC 1.3.99.1)
  frdB (Shewmr7_3620): Succinate dehydrogenase iron-sulfur protein (EC 1.3.99.1)
Operon ccoN-ccoO-ccoQ-ccoP
  Site: TTTTTTGACATGGCTCAAGTAT at -171 (score 4.3)
  ccoN (Shewmr7_1969): Cbb3-type cytochrome c oxidase, subunit I, CcoN
  ccoO (Shewmr7_1968): Cbb3-type cytochrome c oxidase, subunit II, CcoO
  ccoQ (Shewmr7_1967): Cbb3-type cytochrome c oxidase, subunit IV, CcoQ
  ccoP (Shewmr7_1966): Cbb3-type cytochrome c oxidase, subunit III, CcoP
Operon SO4232-glpK
  Site: AAAAGTGATTTATCTCACTAAA at -201 (score 4.6)
  SO4232 (Shewmr7_0372): long-chain fatty acid transport protein
  glpK (Shewmr7_0373): glycerol kinase (EC 2.7.1.30)
Operon fahA-maiA
  Site: AAATGTGATTTTGCTCACGCTA at -196 (score 5.1)
  fahA (Shewmr7_2671): Fumarylacetoacetate hydrolase family protein
  maiA (Shewmr7_2670): Maleylacetoacetate isomerase (EC 5.2.1.2)
Operon SO4003
  Site: TTTTATGATACTTTTCATATTG at -159 (score 4.2)
  SO4003 (Shewmr7_3549): response regulator
Operon purH-purD
  Site: TATTGTGAAATCGCGCAGAAAA at -181 (score 4.1)
  purH (Shewmr7_3584): IMP cyclohydrolase (EC 3.5.4.10) / Phosphoribosylaminoimidazolecarboxamide formyltransferase (EC 2.1.2.3)
  purD (Shewmr7_3585): Phosphoribosylamine--glycine ligase (EC 6.3.4.13)
Operon SO2535
  Site: TTTGTTGATTGCGATCACAATT at -193 (score 4.4)
  SO2535 (Shewmr7_2222): Predicted glutamine amidotransferase
Operon etfD
  Site: AACTGTGACAGCGCTCACCCAA at -175 (score 4.3)
  etfD (Shewmr7_3749): Electron transfer flavoprotein-ubiquinone oxidoreductase (EC 1.5.5.1)
Operon yfiA-2
  Site: AAATGTGATTTAGATCTCGTTT at -78 (score 5.1)
  yfiA-2 (Shewmr7_1203): Ribosome hibernation protein YfiA
Operon SO1787
  Site: AACTGAGATCCTGATCACACCG at -151 (score 3.7)
  SO1787 (Shewmr7_2570): probable membrane protein YPO2362
Operon Sputcn32_0834-asnC
  Site: AAAGGTGACGAGTATAACAAAA at -156 (score 4.2)
  Sputcn32_0834 (Shewmr7_0827): ribosomal large subunit pseudouridine synthase A (EC 4.2.1.70)
  asnC (Shewmr7_0826): regulatory protein AsnC
Operon SO3552-SO3551-Shewmr7_3053
  Site: TTGTGTGATCATAGTTACAAAA at -165 (score 4.4)
  SO3552 (Shewmr7_3055): Von Willebrand factor type A domain protein
  SO3551 (Shewmr7_3054): RNA polymerase sigma-70 factor, ECF subfamily
  Shewmr7_3053: hypothetical protein
Operon swp_4060
  Site: AAACTTGCATCAGCTCACATAA at -204 (score 4)
  swp_4060 (Shewmr7_0898): phospholipase A1 precursor (EC 3.1.1.32, EC 3.1.1.4); outer membrane phospholipase A
Operon psrA-psrB-psrC
  Site: CTTATTGATCTTATTCACGATT at -273 (score 4)
  psrA (Shewmr7_0507): polysulfide reductase, subunit A
  psrB (Shewmr7_0508): polysulfide reductase, subunit B
  psrC (Shewmr7_0509): polysulfide reductase, subunit C
Operon SO3967
  Site: TTAAGTGATCTTGGCCACAATA at -125 (score 4.5)
  SO3967 (Shewmr7_3355): Molybdenum-binding periplasmic protein
Operon Shewana3_2910
  Site: TAATGTTAGCCTCCTCACACTT at -271 (score 4.5)
  Shewana3_2910 (Shewmr7_2819): putative membrane protein
Operon mtrF
  Site: ATTTGTTACCCACCTCTTATTT at -202 (score 4)
  mtrF (Shewmr7_2680): decaheme cytochrome c MtrF
Operon purT
  Site: TAGCTTGATCGAAAACACAGTT at -121 (score 3.9)
  purT (Shewmr7_3101): phosphoribosylglycinamide formyltransferase 2 (EC 2.1.2.-)
Operon hemB-1
  Site: GTTTGTGATCGCCATCACTAAC at -193 (score 4)
  hemB-1 (Shewmr7_2260): porphobilinogen synthase (EC 4.2.1.24)
Operon Sama_2599
  Site: TGCTTTGATTTACATCACAATT at -86 (score 4.6)
  Sama_2599 (Shewmr7_2028): putative lipoprotein
Operon kefA
  Site: TTACATGATACGCTTCACAATG at -94 (score 4.3)
  kefA (Shewmr7_0443): mechanosensitive ion channel
Operon Shewana3_3924
  Site: TTTTGCGATCCGCCTCACAATC at -304 (score 4.6)
  Shewana3_3924 (Shewmr7_3799): methyl-accepting chemotaxis protein
Operon mtrD-mtrE-mtrF-omcA
  Sites: TTATGTGACAAAAATCTCAATG at -295 (score 4.4); AAGTGAGAACAAGATCACACTT at -172 (score 4.3)
  mtrD (Shewmr7_2574): periplasmic decaheme cytochrome c, MtrD
  mtrE (Shewmr7_2575): outer membrane protein, MtrE
  mtrF (Shewmr7_2576): surface localized decaheme cytochrome c lipoprotein, MtrF
  omcA (Shewmr7_2577): surface localized decaheme cytochrome c lipoprotein, OmcA
Operon SO3890
  Site: CCCTGTGATCTAGCTCAAATTT at -198 (score 4.3)
  SO3890 (Shewmr7_0766): methyl-accepting chemotaxis protein
Operon omp35
  Site: AAATGTGTAAAACCACACAAAA at -67 (score 3.7)
  omp35 (Shewmr7_0761): outer membrane porin
Operon Shewmr7_0454
  Sites: AACATTGAACTAGATCACAATT at -187 (score 4.2); TTAATTGACCTAGATCAAACTT at -93 (score 4.3)
  Shewmr7_0454: hypothetical protein
Operon SO4519
  Site: TTTTGTTAAGCAGATCATGTTT at -236 (score 4.1)
  SO4519 (Shewmr7_3800): sodium-dependent transporter
Operon ydhD
  Site: ATTTGTGATGTGAATCATTGTT at -157 (score 4.5)
  ydhD (Shewmr7_1648): Probable monothiol glutaredoxin ydhD
Operon mtrC-mtrA-mtrB
  Site: TAGAAAGATCCAAGTCACACAT at -189 (score 3.5)
  mtrC (Shewmr7_2578): surface localized decaheme cytochrome c lipoprotein, MtrC
  mtrA (Shewmr7_2579): periplasmic decaheme cytochrome c, MtrA
  mtrB (Shewmr7_2580): outer membrane protein, MtrB
Operon mccA
  Sites: GAATGTGATCTGTCTCGGCATT at -328 (score 3.8); TAATGTGCTCTAGCTCAGGTTT at -133 (score 4.4)
  mccA (Shewmr7_3542): cytochrome c, putative
Operon cyaC
  Site: TGGATTGATCCAGATCACAAAT at -162 (score 4.4)
  cyaC (Shewmr7_2949): Adenylate cyclase (EC 4.6.1.1)
Operon SO0939-Shewmr7_3242
  Sites: TACTGTGATCCCGTTAACCCAA at -383 (score 4.3); TAATGTGCGCAGGCACACATTG at -217 (score 3.9)
  SO0939 (Shewmr7_3241): split-soret diheme cytochrome c
  Shewmr7_3242: hypothetical protein
Operon astC-astA-astD-SO0620
  Site: AATTGTGTAGTTATTCATATTC at -308 (score 3.8)
  astC (Shewmr7_3419): Acetylornithine aminotransferase (EC 2.6.1.11) / N-succinyl-L,L-diaminopimelate aminotransferase (EC 2.6.1.17) / Succinylornithine transaminase (EC 2.6.1.81)
  astA (Shewmr7_3418): Arginine N-succinyltransferase (EC 2.3.1.109)
  astD (Shewmr7_3417): Succinylglutamic semialdehyde dehydrogenase (EC 1.2.1.71)
  SO0620 (Shewmr7_3416): FIG008480: hypothetical protein
Operon Shewmr7_1441
  Site: AATAGTGATAAAGATCGCGTTT at -171 (score 4.5)
  Shewmr7_1441: hypothetical protein
Operon hcp-hcr
  Site: CAAGGTGATCTCTCTCTAAGAT at -124 (score 3.6)
  hcp (Shewmr7_2914): Hydroxylamine reductase (EC 1.7.-.-)
  hcr (Shewmr7_2913): Flavodoxin reductases (ferredoxin-NADPH reductases) family 1
Operon SO4142-SO4143-SO4144
  Site: GAAGGTGATACACCTCAAATAA at -122 (score 4)
  SO4142 (Shewmr7_0441): cytochrome c family protein
  SO4143 (Shewmr7_0440): hypothetical protein
  SO4144 (Shewmr7_0439): octaheme tetrathionate reductase
Operon SO3553-purE-purK-SO3556
  Site: TTTTGTAACTATGATCACACAA at -70 (score 4.5)
  SO3553 (Shewmr7_3056): putative sulfate permease
  purE (Shewmr7_3057): phosphoribosylaminoimidazole carboxylase catalytic subunit (EC 4.1.1.21)
  purK (Shewmr7_3058): phosphoribosylaminoimidazole carboxylase ATPase subunit (EC 4.1.1.21)
  SO3556 (Shewmr7_3059): cyclic nucleotide phosphodiesterase, putative
Operon pepQ-SO0023-trkH-1-hemG
  Site: CTTTGTGATACACTGCACAAAG at -255 (score 4.4)
  pepQ (Shewmr7_0017): Xaa-Pro dipeptidase PepQ (EC 3.4.13.9)
  SO0023 (Shewmr7_0018): FIG000605: protein co-occurring with transport systems (COG1739)
  trkH-1 (Shewmr7_0019): potassium uptake protein TrkH
  hemG (Shewmr7_0020): protoporphyrinogen IX oxidase, oxygen-independent, HemG (EC 1.3.-.-)
Operon cctA
  Site: TTACATGATGCAGCGCACATTT at -184 (score 4.4)
  cctA (Shewmr7_2388): cytochrome c3
Operon SO3811-ppiA-SO3813-ampG
  Site: AATTGTTAAGTATTTCATATTG at -142 (score 4.1)
  SO3811 (Shewmr7_0815): lipoprotein, putative
  ppiA (Shewmr7_0814): peptidyl-prolyl cis-trans isomerase ppiA precursor (EC 5.2.1.8)
  SO3813 (Shewmr7_0813): hypothetical protein
  ampG (Shewmr7_0812): AmpG permease
Operon SO4606-SO4607-coxG-SO4609
  Site: AGAAGTGATCTTGATCAATTTT at -317 (score 4.2)
  SO4606 (Shewmr7_3864): cytochrome c oxidase polypeptide II (EC 1.9.3.1)
  SO4607 (Shewmr7_3865): cytochrome c oxidase polypeptide I (EC 1.9.3.1)
  coxG (Shewmr7_3866): cytochrome oxidase biogenesis protein Cox11-CtaG, copper delivery to Cox1
  SO4609 (Shewmr7_3867): cytochrome c oxidase polypeptide III (EC 1.9.3.1)
Operon SO3895
  Site: AAATGTGATCTGGATCATTGGA at -309 (score 3.9)
  SO3895 (Shewmr7_0763): HesA/MoeB/ThiF family protein related to EC-YgdL
Operon cydA-cydB
  Site: TAGTGTGACTAGGGTCTCAGTA at -203 (score 4.2)
  cydA (Shewmr7_1310): cytochrome d ubiquinol oxidase, subunit I, CydA
  cydB (Shewmr7_1311): cytochrome d ubiquinol oxidase, subunit II, CydB
Operon SO3406-SO3407-SO3408
  Sites: ATTTGTGACAAATTGCACATTA at -278 (score 4.8); ATTCGTTAGGGAACTCACAGAT at -205 (score 4.1)
  SO3406 (Shewmr7_1219): FIG024006: iron uptake protein
  SO3407 (Shewmr7_1218): FIG138928: iron-regulated membrane protein
  SO3408 (Shewmr7_1217): FIG016502: iron uptake protein
Operon lldP-dldD
  Sites: TCGAGTGACATAGATCACAGTT at -263 (score 4.1); CAAAATGATCTAGATCATATTA at -181 (score 4.2)
  lldP (Shewmr7_2807): L-lactate permease
  dldD (Shewmr7_2808): D-lactate dehydrogenase, Fe-S protein, FAD/FMN-containing
Operon sodB
  Site: AACAATGATTCACATCACAAAT at -91 (score 4.3)
  sodB (Shewmr7_1647): superoxide dismutase [Fe] (EC 1.15.1.1)
Operon SO1821
  Site: TTTTGTGATGTTTCTCTACATA at -140 (score 4.4)
  SO1821 (Shewmr7_2536): outer membrane porin, putative
Operon fadE2
  Site: AATTGTGATCGCAATCAACAAA at -72 (score 4.8)
  fadE2 (Shewmr7_2223): Acyl-CoA dehydrogenase, short-chain specific (EC 1.3.99.2)
Operon mdh
  Site: AAATTAGATCCATGTCACACAT at -46 (score 4.3)
  mdh (Shewmr7_0614): malate dehydrogenase (EC 1.1.1.37)
Operon rpsT
  Site: TTAGGTGATTCATCTCAAAAAA at -225 (score 4.5)
  rpsT (Shewmr7_3042): SSU ribosomal protein S20p
Operon SO4134
  Sites: AAGTGTGAGCCAGATCTAACTC at -205 (score 4); AATATTGATCCAAATCACGTTT at -91 (score 4.6)
  SO4134 (Shewmr7_0446): Protein of unknown function DUF465
Operon cymA
  Site: AAATGTAGTGTTGATCACATTT at -318 (score 4.5)
  cymA (Shewmr7_3850): membrane anchored tetraheme cytochrome c, CymA
Operon ccmA-ccmB-ccmC-ccmD-ccmE
  Site: TTTTGTGATTAGAATCTCAGCG at -222 (score 3.9)
  ccmA (Shewmr7_0226): ABC transporter involved in cytochrome c biogenesis, ATPase component CcmA
  ccmB (Shewmr7_0225): ABC transporter involved in cytochrome c biogenesis, CcmB subunit
  ccmC (Shewmr7_0224): cytochrome c-type biogenesis protein CcmC, putative heme lyase for CcmE
  ccmD (Shewmr7_0223): cytochrome c-type biogenesis protein CcmD, interacts with CcmCE
  ccmE (Shewmr7_0222): cytochrome c-type biogenesis protein CcmE, heme chaperone
Operon yfiA-1
  Site: TTTTTTGATAAATCTCACATTT at -142 (score 5)
  yfiA-1 (Shewmr7_1221): ribosomal subunit interface protein
Operon mtrF
  Site: ATTTGTTACCCACCTCTTATTT at -202 (score 4)
  mtrF (Shewmr7_2680): decaheme cytochrome c MtrF
Operon SO2753
  Site: TTAAGTGATCTGGCTCACTTAA at -234 (score 4.8)
  SO2753 (Shewmr7_2445): prolyl endopeptidase (EC 3.4.21.26)
Operon Shewmr7_1212-SO3412-SO3411
  Site: GGATGTGACTTGCCTCACAATT at -85 (score 4.4)
  Shewmr7_1212: hypothetical protein
  SO3412 (Shewmr7_1213): extracellular solute-binding proteins, family 3 protein
  SO3411 (Shewmr7_1214): tricorn protease homolog (EC 3.4.21.-)
Operon SO3090-SO3091-Shewmr7_1469-SO3093-SO3094-SO3095
  Site: AAGTGTGATCTGATTCTAACTT at -160 (score 4.6)
  SO3090 (Shewmr7_1471): MoxR-like ATPase in aerotolerance operon
  SO3091 (Shewmr7_1470): Conserved hypothetical protein
  Shewmr7_1469: hypothetical protein
  SO3093 (Shewmr7_1468): von Willebrand factor type A domain protein
  SO3094 (Shewmr7_1467): TPR domain protein in aerotolerance operon
  SO3095 (Shewmr7_1466): hypothetical protein

Biological process: Carbon catabolism
Effector: Cyclic 3',5'-AMP
Regulator family: CRP
Regulator locus tag: Shewmr7_3412
Regulog: Crp - Shewanellaceae
